Organism: Synechococcus sp. (strain JA-2-3B'a(2-13)) (Cyanobacteria bacterium Yellowstone B-Prime)

Sub-pathway: 5-amino-1-(5-phospho-D-ribosyl)imidazole from N(2)-formyl-N(1)-(5-phospho-D-ribosyl)glycinamide
Step 1 of 2: Phosphoribosylformylglycinamidine synthase subunit PurL, gene purL (CYB_2807), UniProt Q2JI39, EC 6.3.5.3
  N(2)-formyl-N(1)-(5-phospho-beta-D-ribosyl)glycinamide + L-glutamine + ATP + H2O = 2-formamido-N(1)-(5-O-phospho-beta-D-ribosyl)acetamidine + L-glutamate + ADP + phosphate + H(+) [RHEA:17129]
  Location: Cytoplasm
  Function: Part of the phosphoribosylformylglycinamidine synthase complex involved in the purines biosynthetic pathway. Catalyzes the ATP-dependent conversion of formylglycinamide ribonucleotide (FGAR) and glutamine to yield formylglycinamidine ribonucleotide (FGAM) and glutamate. The FGAM synthase complex is composed of three subunits. PurQ produces an ammonia molecule by converting glutamine to glutamate. PurL transfers the ammonia molecule to FGAR to form FGAM in an ATP-dependent manner. PurS interacts with PurQ and PurL and is thought to assist in the transfer of the ammonia molecule from PurQ to PurL.
  Evidence for the pathway: by sequence model
Step 1 of 2: Phosphoribosylformylglycinamidine synthase subunit PurQ, gene purQ (CYB_0284), UniProt Q2JPK0, EC 6.3.5.3, 3.5.1.2
  N(2)-formyl-N(1)-(5-phospho-beta-D-ribosyl)glycinamide + L-glutamine + ATP + H2O = 2-formamido-N(1)-(5-O-phospho-beta-D-ribosyl)acetamidine + L-glutamate + ADP + phosphate + H(+) [RHEA:17129]
  L-glutamine + H2O = L-glutamate + NH4(+) [RHEA:15889]
  Location: Cytoplasm
  Function: Part of the phosphoribosylformylglycinamidine synthase complex involved in the purines biosynthetic pathway. Catalyzes the ATP-dependent conversion of formylglycinamide ribonucleotide (FGAR) and glutamine to yield formylglycinamidine ribonucleotide (FGAM) and glutamate. The FGAM synthase complex is composed of three subunits. PurQ produces an ammonia molecule by converting glutamine to glutamate. PurL transfers the ammonia molecule to FGAR to form FGAM in an ATP-dependent manner. PurS interacts with PurQ and PurL and is thought to assist in the transfer of the ammonia molecule from PurQ to PurL.
  Evidence for the pathway: by sequence model
Step 2 of 2: Phosphoribosylformylglycinamidine cyclo-ligase, gene purM (CYB_1656), UniProt Q2JL07, EC 6.3.3.1
  2-formamido-N(1)-(5-O-phospho-beta-D-ribosyl)acetamidine + ATP = 5-amino-1-(5-phospho-beta-D-ribosyl)imidazole + ADP + phosphate + H(+) [RHEA:23032]
  Location: Cytoplasm
  Evidence for the pathway: by sequence model

Sub-pathway: 5-amino-1-(5-phospho-D-ribosyl)imidazole-4-carboxamide from 5-amino-1-(5-phospho-D-ribosyl)imidazole-4-carboxylate
Step 1 of 2: Phosphoribosylaminoimidazole-succinocarboxamide synthase, gene purC (CYB_1784), UniProt Q2JKP0, EC 6.3.2.6
  5-amino-1-(5-phospho-D-ribosyl)imidazole-4-carboxylate + L-aspartate + ATP = (2S)-2-[5-amino-1-(5-phospho-beta-D-ribosyl)imidazole-4-carboxamido]succinate + ADP + phosphate + 2 H(+) [RHEA:22628]
  Evidence for the pathway: by sequence model

Pathway: IMP biosynthesis via de novo pathway (purine metabolism) in Synechococcus sp. (strain JA-2-3B'a(2-13)) (Cyanobacteria bacterium Yellowstone B-Prime).
